D-galactonate degradation in Enterobacter sp. (strain 638)

Class: Carbohydrate acid metabolism

Sub-pathway: D-glyceraldehyde 3-phosphate and pyruvate from D-galactonate
Step 1 of 3: D-galactonate dehydratase, gene dgoD (Ent638_0009), UniProt A4W4R9, EC 4.2.1.6
  D-galactonate = 2-dehydro-3-deoxy-D-galactonate + H2O [RHEA:18649]
  Cofactors: Mg(2+)
  Evidence for the pathway: by sequence model
